Regulon: NsrR regulon
Organism: Cellvibrio japonicus Ueda107
Source: RegPrecise 3
Regulator type: Transcription factor
Regulation mode: repressor
Size: 4 genes in 2 operons
Method: comparative genomics reconstruction; positions are relative to the first gene's start codon
Biological process: Nitrosative stress response
Effector: Nitric oxide
Regulator family: Rrf2
Regulator locus tag: CJA_1549
Regulog: NsrR - Oceanospirillales/Alteromonadales

Regulated operons:
Operon DUF454-nnrS-nsrR
  Site: AGATGCAAAATAAATGAATCT at -50 (score 5.4)
  DUF454 (CJA_1547): Hypothetical protein DUF454
  nnrS (CJA_1548): NnrS protein involved in response to NO
  nsrR (CJA_1549): Nitrite-sensitive transcriptional repressor NsrR
Operon norB
  Site: AGATTCATTTATTTTGCATCT at -88 (score 5.4)
  norB (CJA_1546): Nitric-oxide reductase (EC 1.7.99.7), quinol-dependent
